Reaction: H2O + 3-Methylphenyl-beta-D-galactopyranoside <-> beta-D-Galactose + 3-Cresol (SABIO-RK)

Escherichia coli: beta-galactosidase (EC 3.2.1.23).
  - H2O + 3-Methylphenyl-beta-D-galactopyranoside => 3-Cresol + beta-D-Galactose; rate law Michaelis-Menten; pH 7.5, 25 °C; kcat/Km(3-Methylphenyl-beta-D-galactopyranoside) 266 M^-1 s^-1, kcat 2.55 s^-1, Km(3-Methylphenyl-beta-D-galactopyranoside) 0.0096 ± 0.0026 M
Escherichia coli: beta-galactosidase (EC 3.2.1.23), ebgA (P06864). Source: Catalysis by the large subunit of the second beta-galactosidase of Escherichia coli in the absence of the small subunit (PMID 7492325).
  - H2O + 3-Methylphenyl-beta-D-galactopyranoside => 3-Cresol + beta-D-Galactose; rate law Michaelis-Menten; recombinant; pH 7.5, 25 °C; Km(3-Methylphenyl-beta-D-galactopyranoside) 0.0059 ± 0.7 M, kcat 0.42 s^-1, kcat/Km(3-Methylphenyl-beta-D-galactopyranoside) 77 M^-1 s^-1
  - H2O + 3-Methylphenyl-beta-D-galactopyranoside => 3-Cresol + beta-D-Galactose
  - 3-Methylphenyl-beta-D-galactopyranoside + H2O => 3-Cresol + beta-D-Galactose
Escherichia coli: beta-galactosidase (EC 3.2.1.23), ebgA (P06864), ebgC (P0AC73), ebgC (P0AC73). Source: The catalytic consequences of experimental evolution. Transition-state structure during catalysis by the evolved beta-galactosidases of Escherichia coli (ebg enzymes) changed by a single mutational event (PMID 2505746).
  - 3-Methylphenyl-beta-D-galactopyranoside + H2O => beta-D-Galactose + 3-Cresol
  values for mutant epg_b, pH 7.5, 25.0 °C: Km(3-Methylphenyl-beta-D-galactopyranoside) 0.00171 M, kcat(3-Methylphenyl-beta-D-galactopyranoside) 5.7 s^-1